Automatic matches of the figure's words to Mus musculus gene names (unchecked): Rasal2, Dab2ip, ras

Caption: Cartoon depicting the mechanism by which RASAL2 and DAB2IP regulate invasion, EMT, and metastasis in breast cancer. DAB2IP and RASAL2 both possess catalytic RasGAP domains. Accordingly, loss of RASAL2 and DAB2IP together potently activate all three major Ras isoforms and downstream effectors (although when all Ras isoforms are expressed they appear to exert more potent effects on K- and H-Ras). Loss of RASAL2 and DAB2IP also potently activates NF-κB. NF-κB activation requires the loss of DAB2IP, which directly affects the NF-κB pathway through its period-like domain, however NF-κB activity is further enhanced by Ras pathway activation. Our studies further suggest that while Ras activation drives invasion, NF-κB is required for EMT and metastasis. We hypothesize that it is the combined and potent activation of these two important signaling pathways that underlies the aggressive and metastatic nature of luminal B breast cancers that have lost both DAB2IP and RASAL2.
Paper: Loss of RasGAP tumor suppressors underlie the aggressive nature of luminal B breast cancers. Sarah Naomi Olsen, et al. Cancer Discov. 2017 Feb;7(2):202-217. PMC6461361, Figure 6
Pathway figure: DAB2IP and RASAL2 Cooperate to Drive Distinct Aspects of Metastasis Through Ras and NFKB
